MEF2A (Homo sapiens): relations recorded in Comparative Toxicogenomics Database
Pathway Commons computed the links between genes from records about chemicals. Many just mean that two genes share a chemical or a treatment in the cited papers.

MEF2A controls expression of KLF4 [PMID 29104011].
MEF2A has its expression controlled by ATF6 [PMID 20165829]; ESR2 [PMID 19059307]; LINC01629 [PMID 33656867]; NOG [PMID 27188386].
MEF2A has its state changed by AQP7 [PMID 11972053, 32406909]; AQP9 [PMID 11972053, 19341753, 32406909]; AS3MT [PMID 28537708, 32406909]; CTSL [PMID 23968587, 32406909]; GSTO1 [PMID 16930657, 32406909]; PNP [PMID 12928150, 19248796, 32406909]; SLCO1B1 [PMID 16479312, 32406909].
MEF2A is affected by 17beta-hydroxy-5alpha-androstan-3-one [PMID 16631469]; 2,3,7,8-tetrachlorodibenzodioxine [PMID 20106945, 21632981, 24058054, 30096437, 34747641]; 4-phenylbutyric acid [PMID 20165829]; CGP 52608 [PMID 28238834]; Chitosamine [PMID 20165829]; Enterolactone [PMID 19167446]; FR900359 [PMID 37730182]; Glucosamine [PMID 20165829]; Sulfates [PMID 25395096]; Zinc deficiency [PMID 18593933]; acrolein [PMID 32699268, 32845096]; acrylamide [PMID 32763439]; aflatoxin B1 [PMID 28458013]; alpha-pinene [PMID 32699268]; arsenite(3-) [PMID 32406909]; benzene [PMID 33064461]; benzo[a]pyrene diol epoxide I [PMID 19150397, 20018196]; bisphenol A [PMID 29097150, 29275510, 31601247, 32145629]; cadmium dichloride [PMID 26472689, 33453195]; carbamazepine [PMID 24752500]; coumestrol [PMID 19167446]; cyclosporin A [PMID 20106945, 27989131]; diclofenac [PMID 24752500]; dioxygen [PMID 26516004]; dorsomorphin [PMID 27188386].
MEF2A is affected by doxorubicin [PMID 16001973]; geraniol [PMID 27683099]; leflunomide [PMID 28988120]; metformin [PMID 15864539]; methylmercury chloride [PMID 28001369]; nickel atom [PMID 14575637]; ozone [PMID 32699268, 32845096]; paracetamol [PMID 26690555, 29067470]; phenylmercury acetate [PMID 26272509, 27188386]; pinostrobin [PMID 37777166]; raloxifene hydrochloride [PMID 19059307]; tamoxifen [PMID 19059307]; theophylline [PMID 18951874]; torcetrapib [PMID 23228038]; trichostatin A [PMID 14575637]; urethane [PMID 28818685]; valproic acid [PMID 23179753, 24383497, 26272509, 27188386, 28853863, 29154799 and 1 more]; volatile organic compound [PMID 32699268]; vorinostat [PMID 27188386].
MEF2A is in a complex with AHR; G3BP1; RORA.